Curated chemical-gene interactions, Comparative Toxicogenomics Database (part 4 of 4)
Organism: Mus musculus

- [Benzo(a)pyrene co-treated with benz(a)anthracene co-treated with the compound co-treated with chrysene] results in decreased expression of RNASE10 mRNA (PMID 27858113)
- [Benzo(a)pyrene co-treated with benz(a)anthracene co-treated with the compound co-treated with chrysene] results in increased expression of RNASEH2B mRNA (PMID 27858113)
- [Benzo(a)pyrene co-treated with benz(a)anthracene co-treated with the compound co-treated with chrysene] results in decreased expression of RNF144A mRNA (PMID 27858113)
- [Benzo(a)pyrene co-treated with benz(a)anthracene co-treated with the compound co-treated with chrysene] results in increased expression of RNF169 mRNA (PMID 27858113)
- [Benzo(a)pyrene co-treated with benz(a)anthracene co-treated with the compound co-treated with chrysene] results in decreased expression of RNU2-10 mRNA (PMID 27858113)
- [Benzo(a)pyrene co-treated with benz(a)anthracene co-treated with the compound co-treated with chrysene] results in decreased expression of ROCK2 mRNA (PMID 27858113)
- [Benzo(a)pyrene co-treated with benz(a)anthracene co-treated with the compound co-treated with chrysene] results in increased expression of RORC mRNA (PMID 27858113)
- [Benzo(a)pyrene co-treated with benz(a)anthracene co-treated with the compound co-treated with chrysene] results in increased expression of RPAP2 mRNA (PMID 27858113)
- [Benzo(a)pyrene co-treated with benz(a)anthracene co-treated with the compound co-treated with chrysene] results in increased expression of RPS27L mRNA (PMID 27858113)
- [Benzo(a)pyrene co-treated with benz(a)anthracene co-treated with the compound co-treated with chrysene] results in increased expression of RRM1 mRNA (PMID 27858113)
- [Benzo(a)pyrene co-treated with benz(a)anthracene co-treated with the compound co-treated with chrysene] results in increased expression of RRM2 mRNA (PMID 27858113)
- [Benzo(a)pyrene co-treated with benz(a)anthracene co-treated with the compound co-treated with chrysene] results in decreased expression of RRP1 mRNA (PMID 27858113)
- [Benzo(a)pyrene co-treated with benz(a)anthracene co-treated with the compound co-treated with chrysene] results in decreased expression of RS1 mRNA (PMID 27858113)
- [Benzo(a)pyrene co-treated with benz(a)anthracene co-treated with the compound co-treated with chrysene] results in decreased expression of RS5-8S1 mRNA (PMID 27858113)
- [Benzo(a)pyrene co-treated with benz(a)anthracene co-treated with the compound co-treated with chrysene] results in decreased expression of RTP3 mRNA (PMID 27858113)
- [Benzo(a)pyrene co-treated with benz(a)anthracene co-treated with the compound co-treated with chrysene] results in decreased expression of RUFY2 mRNA (PMID 27858113)
- [Benzo(a)pyrene co-treated with benz(a)anthracene co-treated with the compound co-treated with chrysene] results in decreased expression of S100A14 mRNA (PMID 27858113)
- [Benzo(a)pyrene co-treated with benz(a)anthracene co-treated with the compound co-treated with chrysene] results in decreased expression of S100A6 mRNA (PMID 27858113)
- [Benzo(a)pyrene co-treated with benz(a)anthracene co-treated with the compound co-treated with chrysene] results in decreased expression of S1PR1 mRNA (PMID 27858113)
- [Benzo(a)pyrene co-treated with benz(a)anthracene co-treated with the compound co-treated with chrysene] results in increased expression of SAC3D1 mRNA (PMID 27858113)
- [Benzo(a)pyrene co-treated with benz(a)anthracene co-treated with the compound co-treated with chrysene] results in decreased expression of SCD1 mRNA (PMID 27858113)
- [Benzo(a)pyrene co-treated with benz(a)anthracene co-treated with the compound co-treated with chrysene] results in increased expression of SCN3B mRNA (PMID 27858113)
- [Benzo(a)pyrene co-treated with benz(a)anthracene co-treated with the compound co-treated with chrysene] results in increased expression of SDF4 mRNA (PMID 27858113)
- [Benzo(a)pyrene co-treated with benz(a)anthracene co-treated with the compound co-treated with chrysene] results in increased expression of SEC1 mRNA (PMID 27858113)
- [Benzo(a)pyrene co-treated with benz(a)anthracene co-treated with the compound co-treated with chrysene] results in increased expression of SELL mRNA (PMID 27858113)
- [Benzo(a)pyrene co-treated with benz(a)anthracene co-treated with the compound co-treated with chrysene] results in increased expression of SEMA3C mRNA (PMID 27858113)
- [Benzo(a)pyrene co-treated with benz(a)anthracene co-treated with the compound co-treated with chrysene] results in decreased expression of SEPTIN11 mRNA (PMID 27858113)
- [Benzo(a)pyrene co-treated with benz(a)anthracene co-treated with the compound co-treated with chrysene] results in decreased expression of SEPTIN3 mRNA (PMID 27858113)
- [Benzo(a)pyrene co-treated with benz(a)anthracene co-treated with the compound co-treated with chrysene] results in increased expression of SERP2 mRNA (PMID 27858113)
- [Benzo(a)pyrene co-treated with benz(a)anthracene co-treated with the compound co-treated with chrysene] results in increased expression of SERPINA3F mRNA (PMID 27858113)
- [Benzo(a)pyrene co-treated with benz(a)anthracene co-treated with the compound co-treated with chrysene] results in increased expression of SERPINA3G mRNA (PMID 27858113)
- [Benzo(a)pyrene co-treated with benz(a)anthracene co-treated with the compound co-treated with chrysene] results in increased expression of SERPINB10 mRNA (PMID 27858113)
- [Benzo(a)pyrene co-treated with benz(a)anthracene co-treated with the compound co-treated with chrysene] results in increased expression of SERPINB1A mRNA (PMID 27858113)
- [Benzo(a)pyrene co-treated with benz(a)anthracene co-treated with the compound co-treated with chrysene] results in increased expression of SERPINE1 mRNA (PMID 27858113)
- [Benzo(a)pyrene co-treated with benz(a)anthracene co-treated with the compound co-treated with chrysene] results in decreased expression of SERTAD2 mRNA (PMID 27858113)
- [Benzo(a)pyrene co-treated with benz(a)anthracene co-treated with the compound co-treated with chrysene] results in increased expression of SESN2 mRNA (PMID 27858113)
- [Benzo(a)pyrene co-treated with benz(a)anthracene co-treated with the compound co-treated with chrysene] results in decreased expression of SETD1B mRNA (PMID 27858113)
- [Benzo(a)pyrene co-treated with benz(a)anthracene co-treated with the compound co-treated with chrysene] results in decreased expression of SFI1 mRNA (PMID 27858113)
- [Benzo(a)pyrene co-treated with benz(a)anthracene co-treated with the compound co-treated with chrysene] results in decreased expression of SFXN2 mRNA (PMID 27858113)
- [Benzo(a)pyrene co-treated with benz(a)anthracene co-treated with the compound co-treated with chrysene] results in decreased expression of SGMS1 mRNA (PMID 27858113)
- [Benzo(a)pyrene co-treated with benz(a)anthracene co-treated with the compound co-treated with chrysene] results in decreased expression of SH3D19 mRNA (PMID 27858113)
- [Benzo(a)pyrene co-treated with benz(a)anthracene co-treated with the compound co-treated with chrysene] results in decreased expression of SH3PXD2A mRNA (PMID 27858113)
- [Benzo(a)pyrene co-treated with benz(a)anthracene co-treated with the compound co-treated with chrysene] results in decreased expression of SHC4 mRNA (PMID 27858113)
- [Benzo(a)pyrene co-treated with benz(a)anthracene co-treated with the compound co-treated with chrysene] results in decreased expression of SIGLECH mRNA (PMID 27858113)
- [Benzo(a)pyrene co-treated with benz(a)anthracene co-treated with the compound co-treated with chrysene] results in increased expression of SLC19A2 mRNA (PMID 27858113)
- [Benzo(a)pyrene co-treated with benz(a)anthracene co-treated with the compound co-treated with chrysene] results in increased expression of SLC25A33 mRNA (PMID 27858113)
- [Benzo(a)pyrene co-treated with benz(a)anthracene co-treated with the compound co-treated with chrysene] results in decreased expression of SLC26A10 mRNA (PMID 27858113)
- [Benzo(a)pyrene co-treated with benz(a)anthracene co-treated with the compound co-treated with chrysene] results in decreased expression of SLC26A4 mRNA (PMID 27858113)
- [Benzo(a)pyrene co-treated with benz(a)anthracene co-treated with the compound co-treated with chrysene] results in increased expression of SLC2A6 mRNA (PMID 27858113)
- [Benzo(a)pyrene co-treated with benz(a)anthracene co-treated with the compound co-treated with chrysene] results in increased expression of SLC2A9 mRNA (PMID 27858113)
- [Benzo(a)pyrene co-treated with benz(a)anthracene co-treated with the compound co-treated with chrysene] results in increased expression of SLC30A1 mRNA (PMID 27858113)
- [Benzo(a)pyrene co-treated with benz(a)anthracene co-treated with the compound co-treated with chrysene] results in increased expression of SLC35G2 mRNA (PMID 27858113)
- [Benzo(a)pyrene co-treated with benz(a)anthracene co-treated with the compound co-treated with chrysene] results in decreased expression of SLC45A4 mRNA (PMID 27858113)
- [Benzo(a)pyrene co-treated with benz(a)anthracene co-treated with the compound co-treated with chrysene] results in increased expression of SLC46A3 mRNA (PMID 27858113)
- [Benzo(a)pyrene co-treated with benz(a)anthracene co-treated with the compound co-treated with chrysene] results in decreased expression of SLC5A12 mRNA (PMID 27858113)
- [Benzo(a)pyrene co-treated with benz(a)anthracene co-treated with the compound co-treated with chrysene] results in decreased expression of SLC5A3 mRNA (PMID 27858113)
- [Benzo(a)pyrene co-treated with benz(a)anthracene co-treated with the compound co-treated with chrysene] results in increased expression of SLC66A3 mRNA (PMID 27858113)
- [Benzo(a)pyrene co-treated with benz(a)anthracene co-treated with the compound co-treated with chrysene] results in decreased expression of SLC8A1 mRNA (PMID 27858113)
- [Benzo(a)pyrene co-treated with benz(a)anthracene co-treated with the compound co-treated with chrysene] results in decreased expression of SMARCA5-PS mRNA (PMID 27858113)
- [Benzo(a)pyrene co-treated with benz(a)anthracene co-treated with the compound co-treated with chrysene] results in increased expression of SMPD2 mRNA (PMID 27858113)
- [Benzo(a)pyrene co-treated with benz(a)anthracene co-treated with the compound co-treated with chrysene] results in decreased expression of SNAP23 mRNA (PMID 27858113)
- [Benzo(a)pyrene co-treated with benz(a)anthracene co-treated with the compound co-treated with chrysene] results in increased expression of SNAP47 mRNA (PMID 27858113)
- [Benzo(a)pyrene co-treated with benz(a)anthracene co-treated with the compound co-treated with chrysene] results in decreased expression of SNORD123 mRNA (PMID 27858113)
- [Benzo(a)pyrene co-treated with benz(a)anthracene co-treated with the compound co-treated with chrysene] results in decreased expression of SNTB1 mRNA (PMID 27858113)
- [Benzo(a)pyrene co-treated with benz(a)anthracene co-treated with the compound co-treated with chrysene] results in increased expression of SORD mRNA (PMID 27858113)
- [Benzo(a)pyrene co-treated with benz(a)anthracene co-treated with the compound co-treated with chrysene] results in decreased expression of SOX17 mRNA (PMID 27858113)
- [Benzo(a)pyrene co-treated with benz(a)anthracene co-treated with the compound co-treated with chrysene] results in increased expression of SOX4 mRNA (PMID 27858113)
- [Benzo(a)pyrene co-treated with benz(a)anthracene co-treated with the compound co-treated with chrysene] results in increased expression of SPC25 mRNA (PMID 27858113)
- [Benzo(a)pyrene co-treated with benz(a)anthracene co-treated with the compound co-treated with chrysene] results in decreased expression of SPCS2 mRNA (PMID 27858113)
- [Benzo(a)pyrene co-treated with benz(a)anthracene co-treated with the compound co-treated with chrysene] results in decreased expression of SPIN1 mRNA (PMID 27858113)
- [Benzo(a)pyrene co-treated with benz(a)anthracene co-treated with the compound co-treated with chrysene] results in decreased expression of SPON2 mRNA (PMID 27858113)
- [Benzo(a)pyrene co-treated with benz(a)anthracene co-treated with the compound co-treated with chrysene] results in decreased expression of SPTBN1 mRNA (PMID 27858113)
- [Benzo(a)pyrene co-treated with benz(a)anthracene co-treated with the compound co-treated with chrysene] results in increased expression of SRGN mRNA (PMID 27858113)
- [Benzo(a)pyrene co-treated with benz(a)anthracene co-treated with the compound co-treated with chrysene] results in increased expression of SRPK3 mRNA (PMID 27858113)
- [Benzo(a)pyrene co-treated with benz(a)anthracene co-treated with the compound co-treated with chrysene] results in decreased expression of SRRM2 mRNA (PMID 27858113)
- [Benzo(a)pyrene co-treated with benz(a)anthracene co-treated with the compound co-treated with chrysene] results in decreased expression of SSB mRNA (PMID 27858113)
- [Benzo(a)pyrene co-treated with benz(a)anthracene co-treated with the compound co-treated with chrysene] results in increased expression of SSPN mRNA (PMID 27858113)
- [Benzo(a)pyrene co-treated with benz(a)anthracene co-treated with the compound co-treated with chrysene] results in decreased expression of SSR3 mRNA (PMID 27858113)
- [Benzo(a)pyrene co-treated with benz(a)anthracene co-treated with the compound co-treated with chrysene] results in decreased expression of ST6GALNAC1 mRNA (PMID 27858113)
- [Benzo(a)pyrene co-treated with benz(a)anthracene co-treated with the compound co-treated with chrysene] results in increased expression of ST8SIA4 mRNA (PMID 27858113)
- [Benzo(a)pyrene co-treated with benz(a)anthracene co-treated with the compound co-treated with chrysene] results in decreased expression of STAU2 mRNA (PMID 27858113)
- [Benzo(a)pyrene co-treated with benz(a)anthracene co-treated with the compound co-treated with chrysene] results in increased expression of STFA1 mRNA (PMID 27858113)
- [Benzo(a)pyrene co-treated with benz(a)anthracene co-treated with the compound co-treated with chrysene] results in decreased expression of SYNE2 mRNA (PMID 27858113)
- [Benzo(a)pyrene co-treated with benz(a)anthracene co-treated with the compound co-treated with chrysene] results in decreased expression of SYT10 mRNA (PMID 27858113)
- [Benzo(a)pyrene co-treated with benz(a)anthracene co-treated with the compound co-treated with chrysene] results in decreased expression of SYT15 mRNA (PMID 27858113)
- [Benzo(a)pyrene co-treated with benz(a)anthracene co-treated with the compound co-treated with chrysene] results in decreased expression of TAB2 mRNA (PMID 27858113)
- [Benzo(a)pyrene co-treated with benz(a)anthracene co-treated with the compound co-treated with chrysene] results in decreased expression of TAF1 mRNA (PMID 27858113)
- [Benzo(a)pyrene co-treated with benz(a)anthracene co-treated with the compound co-treated with chrysene] results in increased expression of TAP1 mRNA (PMID 27858113)
- [Benzo(a)pyrene co-treated with benz(a)anthracene co-treated with the compound co-treated with chrysene] results in decreased expression of TBX21 mRNA (PMID 27858113)
- [Benzo(a)pyrene co-treated with benz(a)anthracene co-treated with the compound co-treated with chrysene] results in decreased expression of TCEA3 mRNA (PMID 27858113)
- [Benzo(a)pyrene co-treated with benz(a)anthracene co-treated with the compound co-treated with chrysene] results in increased expression of TCF19 mRNA (PMID 27858113)
- [Benzo(a)pyrene co-treated with benz(a)anthracene co-treated with the compound co-treated with chrysene] results in decreased expression of TCF7L2 mRNA (PMID 27858113)
- [Benzo(a)pyrene co-treated with benz(a)anthracene co-treated with the compound co-treated with chrysene] results in decreased expression of TCOF1 mRNA (PMID 27858113)
- [Benzo(a)pyrene co-treated with benz(a)anthracene co-treated with the compound co-treated with chrysene] results in increased expression of TDRP mRNA (PMID 27858113)
- [Benzo(a)pyrene co-treated with benz(a)anthracene co-treated with the compound co-treated with chrysene] results in increased expression of TEC mRNA (PMID 27858113)
- [Benzo(a)pyrene co-treated with benz(a)anthracene co-treated with the compound co-treated with chrysene] results in decreased expression of TECPR1 mRNA (PMID 27858113)
- [Benzo(a)pyrene co-treated with benz(a)anthracene co-treated with the compound co-treated with chrysene] results in increased expression of TEF mRNA (PMID 27858113)
- [Benzo(a)pyrene co-treated with benz(a)anthracene co-treated with the compound co-treated with chrysene] results in increased expression of TEX11 mRNA (PMID 27858113)
- [Benzo(a)pyrene co-treated with benz(a)anthracene co-treated with the compound co-treated with chrysene] results in decreased expression of TFCP2L1 mRNA (PMID 27858113)
- [Benzo(a)pyrene co-treated with benz(a)anthracene co-treated with the compound co-treated with chrysene] results in decreased expression of THBS1 mRNA (PMID 27858113)
- [Benzo(a)pyrene co-treated with benz(a)anthracene co-treated with the compound co-treated with chrysene] results in decreased expression of THRAP3 mRNA (PMID 27858113)
- [Benzo(a)pyrene co-treated with benz(a)anthracene co-treated with the compound co-treated with chrysene] results in decreased expression of THSD4 mRNA (PMID 27858113)
- [Benzo(a)pyrene co-treated with benz(a)anthracene co-treated with the compound co-treated with chrysene] results in decreased expression of THSD7A mRNA (PMID 27858113)
- [Benzo(a)pyrene co-treated with benz(a)anthracene co-treated with the compound co-treated with chrysene] results in increased expression of THYN1 mRNA (PMID 27858113)
- [Benzo(a)pyrene co-treated with benz(a)anthracene co-treated with the compound co-treated with chrysene] results in increased expression of TLCD3B mRNA (PMID 27858113)
- [Benzo(a)pyrene co-treated with benz(a)anthracene co-treated with the compound co-treated with chrysene] results in decreased expression of TLN1 mRNA (PMID 27858113)
- [Benzo(a)pyrene co-treated with benz(a)anthracene co-treated with the compound co-treated with chrysene] results in decreased expression of TMEFF2 mRNA (PMID 27858113)
- [Benzo(a)pyrene co-treated with benz(a)anthracene co-treated with the compound co-treated with chrysene] results in decreased expression of TMEM171 mRNA (PMID 27858113)
- [Benzo(a)pyrene co-treated with benz(a)anthracene co-treated with the compound co-treated with chrysene] results in decreased expression of TMEM245 mRNA (PMID 27858113)
- [Benzo(a)pyrene co-treated with benz(a)anthracene co-treated with the compound co-treated with chrysene] results in decreased expression of TMEM42 mRNA (PMID 27858113)
- [Benzo(a)pyrene co-treated with benz(a)anthracene co-treated with the compound co-treated with chrysene] results in decreased expression of TNC mRNA (PMID 27858113)
- [Benzo(a)pyrene co-treated with benz(a)anthracene co-treated with the compound co-treated with chrysene] results in increased expression of TNFRSF10B mRNA (PMID 27858113)
- [Benzo(a)pyrene co-treated with benz(a)anthracene co-treated with the compound co-treated with chrysene] results in increased expression of TNFSF10 mRNA (PMID 27858113)
- [Benzo(a)pyrene co-treated with benz(a)anthracene co-treated with the compound co-treated with chrysene] results in decreased expression of TOX4 mRNA (PMID 27858113)
- [Benzo(a)pyrene co-treated with benz(a)anthracene co-treated with the compound co-treated with chrysene] results in decreased expression of TPK1 mRNA (PMID 27858113)
- [Benzo(a)pyrene co-treated with benz(a)anthracene co-treated with the compound co-treated with chrysene] results in decreased expression of TPSB2 mRNA (PMID 27858113)
- [Benzo(a)pyrene co-treated with benz(a)anthracene co-treated with the compound co-treated with chrysene] results in increased expression of TRAF3IP3 mRNA (PMID 27858113)
- [Benzo(a)pyrene co-treated with benz(a)anthracene co-treated with the compound co-treated with chrysene] results in increased expression of TRIB2 mRNA (PMID 27858113)
- [Benzo(a)pyrene co-treated with benz(a)anthracene co-treated with the compound co-treated with chrysene] results in decreased expression of TRIM35 mRNA (PMID 27858113)
- [Benzo(a)pyrene co-treated with benz(a)anthracene co-treated with the compound co-treated with chrysene] results in decreased expression of TRP53 mRNA (PMID 27858113)
- [Benzo(a)pyrene co-treated with benz(a)anthracene co-treated with the compound co-treated with chrysene] results in increased expression of TRP53INP1 mRNA (PMID 27858113)
- [Benzo(a)pyrene co-treated with benz(a)anthracene co-treated with the compound co-treated with chrysene] results in increased expression of TRPV4 mRNA (PMID 27858113)
- [Benzo(a)pyrene co-treated with benz(a)anthracene co-treated with the compound co-treated with chrysene] results in increased expression of TSC22D1 mRNA (PMID 27858113)
- [Benzo(a)pyrene co-treated with benz(a)anthracene co-treated with the compound co-treated with chrysene] results in increased expression of TSPAN17 mRNA (PMID 27858113)
- [Benzo(a)pyrene co-treated with benz(a)anthracene co-treated with the compound co-treated with chrysene] results in decreased expression of TSPAN18 mRNA (PMID 27858113)
- [Benzo(a)pyrene co-treated with benz(a)anthracene co-treated with the compound co-treated with chrysene] results in increased expression of TSPAN4 mRNA (PMID 27858113)
- [Benzo(a)pyrene co-treated with benz(a)anthracene co-treated with the compound co-treated with chrysene] results in decreased expression of TTC7 mRNA (PMID 27858113)
- [Benzo(a)pyrene co-treated with benz(a)anthracene co-treated with the compound co-treated with chrysene] results in decreased expression of TTL mRNA (PMID 27858113)
- [Benzo(a)pyrene co-treated with benz(a)anthracene co-treated with the compound co-treated with chrysene] results in decreased expression of TUG1 mRNA (PMID 27858113)
- [Benzo(a)pyrene co-treated with benz(a)anthracene co-treated with the compound co-treated with chrysene] results in increased expression of TULP4 mRNA (PMID 27858113)
- [Benzo(a)pyrene co-treated with benz(a)anthracene co-treated with the compound co-treated with chrysene] results in decreased expression of TXLNA mRNA (PMID 27858113)
- [Benzo(a)pyrene co-treated with benz(a)anthracene co-treated with the compound co-treated with chrysene] results in increased expression of UCP1 mRNA (PMID 27858113)
- [Benzo(a)pyrene co-treated with benz(a)anthracene co-treated with the compound co-treated with chrysene] results in decreased expression of UPK1A mRNA (PMID 27858113)
- [Benzo(a)pyrene co-treated with benz(a)anthracene co-treated with the compound co-treated with chrysene] results in decreased expression of UPK3A mRNA (PMID 27858113)
- [Benzo(a)pyrene co-treated with benz(a)anthracene co-treated with the compound co-treated with chrysene] results in increased expression of USP2 mRNA (PMID 27858113)
- [Benzo(a)pyrene co-treated with benz(a)anthracene co-treated with the compound co-treated with chrysene] results in decreased expression of UTP14A mRNA (PMID 27858113)
- [Benzo(a)pyrene co-treated with benz(a)anthracene co-treated with the compound co-treated with chrysene] results in decreased expression of UTRN mRNA (PMID 27858113)
- [Benzo(a)pyrene co-treated with benz(a)anthracene co-treated with the compound co-treated with chrysene] results in decreased expression of VASH1 mRNA (PMID 27858113)
- [Benzo(a)pyrene co-treated with benz(a)anthracene co-treated with the compound co-treated with chrysene] results in decreased expression of VPS16 mRNA (PMID 27858113)
- [Benzo(a)pyrene co-treated with benz(a)anthracene co-treated with the compound co-treated with chrysene] results in increased expression of VPS39 mRNA (PMID 27858113)
- [Benzo(a)pyrene co-treated with benz(a)anthracene co-treated with the compound co-treated with chrysene] results in increased expression of VRK2 mRNA (PMID 27858113)
- [Benzo(a)pyrene co-treated with benz(a)anthracene co-treated with the compound co-treated with chrysene] results in increased expression of VSIR mRNA (PMID 27858113)
- [Benzo(a)pyrene co-treated with benz(a)anthracene co-treated with the compound co-treated with chrysene] results in decreased expression of WASL mRNA (PMID 27858113)
- [Benzo(a)pyrene co-treated with benz(a)anthracene co-treated with the compound co-treated with chrysene] results in increased expression of WEE1 mRNA (PMID 27858113)
- [Benzo(a)pyrene co-treated with benz(a)anthracene co-treated with the compound co-treated with chrysene] results in increased expression of WFDC12 mRNA (PMID 27858113)
- [Benzo(a)pyrene co-treated with benz(a)anthracene co-treated with the compound co-treated with chrysene] results in decreased expression of XBP1 mRNA (PMID 27858113)
- [Benzo(a)pyrene co-treated with benz(a)anthracene co-treated with the compound co-treated with chrysene] results in decreased expression of XPNPEP2 mRNA (PMID 27858113)
- [Benzo(a)pyrene co-treated with benz(a)anthracene co-treated with the compound co-treated with chrysene] results in increased expression of YPEL5 mRNA (PMID 27858113)
- [Benzo(a)pyrene co-treated with benz(a)anthracene co-treated with the compound co-treated with chrysene] results in decreased expression of YWHAZ mRNA (PMID 27858113)
- [Benzo(a)pyrene co-treated with benz(a)anthracene co-treated with the compound co-treated with chrysene] results in decreased expression of ZFP280D mRNA (PMID 27858113)
- [Benzo(a)pyrene co-treated with benz(a)anthracene co-treated with the compound co-treated with chrysene] results in decreased expression of ZFP33B mRNA (PMID 27858113)
- [Benzo(a)pyrene co-treated with benz(a)anthracene co-treated with the compound co-treated with chrysene] results in increased expression of ZFP346 mRNA (PMID 27858113)
- [Benzo(a)pyrene co-treated with benz(a)anthracene co-treated with the compound co-treated with chrysene] results in increased expression of ZFP365 mRNA (PMID 27858113)
- [Benzo(a)pyrene co-treated with benz(a)anthracene co-treated with the compound co-treated with chrysene] results in increased expression of ZFP367 mRNA (PMID 27858113)
- [Benzo(a)pyrene co-treated with benz(a)anthracene co-treated with the compound co-treated with chrysene] results in decreased expression of ZFP62 mRNA (PMID 27858113)
- [Benzo(a)pyrene co-treated with benz(a)anthracene co-treated with the compound co-treated with chrysene] results in decreased expression of ZFP628 mRNA (PMID 27858113)
- [Benzo(a)pyrene co-treated with benz(a)anthracene co-treated with the compound co-treated with chrysene] results in increased expression of ZMAT3 mRNA (PMID 27858113)
- [Benzo(a)pyrene co-treated with benz(a)anthracene co-treated with the compound co-treated with chrysene] results in decreased expression of ZMYND15 mRNA (PMID 27858113)
- [Benzo(a)pyrene co-treated with benz(a)anthracene co-treated with the compound co-treated with chrysene] results in decreased expression of ZMYND8 mRNA (PMID 27858113)

Effects on cell and tissue processes:
- the compound results in increased DNA modification, in Lung (PMID 26377693)
- the compound affects negative regulation of cell population proliferation, in Liver, Stem Cells, Cells, Cultured (PMID 24013123)

Compound: benzo(b)fluoranthene (MeSH C006703)
